Relations of Homo sapiens CETN4P in Comparative Toxicogenomics Database, through Pathway Commons

CETN4P is affected by aflatoxin B1 [PMID 27153756]; paracetamol [PMID 29067470]; propanal [PMID 26079696]; silicon dioxide [PMID 25895662].